Reaction: NADH (MNXM10) + H(+) (MNXM1) + cis-2,6-dimethyl-5-methylenehept-2-enoic acid (MNXM6214) = (Z)-2-methyl-5-isopropylhexa-2,5-dienal (MNXM3397) + NAD(+) (MNXM8) + H2O (WATER)
Mass and charge balanced.
Compounds:
- NADH (MNXM10; chebi:57945), C21H27N7O14P2, charge -2, SMILES NC(=O)C1=CN([C@@H]2O[C@H](COP(=O)([O-])OP(=O)([O-])OC[C@H]3O[C@@H](N4C=NC5=C4N=CN=C5N)[C@H](O)[C@@H]3O)[C@@H](O)[C@H]2O)C=CC1
- H(+) (MNXM1; mnx:PROTON), H, charge 1, SMILES [H+]
- cis-2,6-dimethyl-5-methylenehept-2-enoic acid (MNXM6214; chebi:23285), C10H16O2, charge 0, SMILES C=C(C/C=C(/C)C(=O)O)C(C)C
- (Z)-2-methyl-5-isopropylhexa-2,5-dienal (MNXM3397; chebi:17546), C10H16O, charge 0, SMILES C=C(C/C=C(/C)C=O)C(C)C
- NAD(+) (MNXM8; chebi:57540), C21H26N7O14P2, charge -1, SMILES NC(=O)C1=CC=C[N+]([C@@H]2O[C@H](COP(=O)([O-])OP(=O)([O-])OC[C@H]3O[C@@H](N4C=NC5=C4N=CN=C5N)[C@H](O)[C@@H]3O)[C@@H](O)[C@H]2O)=C1
- H2O (WATER; mnx:WATER), H2O, charge 0, SMILES [H]O[H]

The same reaction in each source database:
- KEGG: (Z)-2-Methyl-5-isopropylhexa-2,5-dienal + NAD+ + H2O <=> cis-2-Methyl-5-isopropylhexa-2,5-dienoic acid + NADH + H+
- ModelSEED: H2O + NAD + cis-2-Methyl-5-isopropylhexa-2,5-dienal = NADH + 2 H+ + cis-2-Methyl-5-isopropylhexa-2,5-dienoic acid

Names: cis-2-methyl-5-isopropylhexa-2,5-dienal dehydrogenase; cis-2-Methyl-5-isopropylhexa-2,5-dienal dehydrogenase; R06407
EC numbers: 1.2.1.-
Source identifiers: KEGG R06407, ModelSEED rxn04270
MetaNetX MNXR110224
